MNXR159612: Delta-12 desaturase (14:0/16:2(9Z,12Z))(MGDG sn-2)

Reaction: 1,2-Diacyl-3-O-galactosyl-sn-glycerol(14:0/16:1(9Z)) + 2 a reduced ferredoxin [iron-sulfur] cluster + O2 = 1,2-Diacyl-3-O-galactosyl-sn-glycerol(14:0/16:2(9Z,12Z)) + 2 an oxidized ferredoxin [iron-sulfur] cluster + 2 H2O
Not balanced or not checked.
Compounds:
- 1,2-Diacyl-3-O-galactosyl-sn-glycerol(14:0/16:1(9Z)) (MNXM1093363; biggM:mgdg1401619Z)
- a reduced ferredoxin [iron-sulfur] cluster (MNXM169; metacycM:Reduced-ferredoxins), Fe2S2*8, charge 1, SMILES [*][*][Fe+2]1([*][*])[S-2][Fe+3]([*][*])([*][*])[S-2]1
- O2 (MNXM735438; chebi:15379), O2, charge 0, SMILES O=O
- 1,2-Diacyl-3-O-galactosyl-sn-glycerol(14:0/16:2(9Z,12Z)) (MNXM1093364; biggM:mgdg140162n4)
- an oxidized ferredoxin [iron-sulfur] cluster (MNXM178; metacycM:Oxidized-ferredoxins), Fe2S2*8, charge 2, SMILES [*][*][Fe+3]1([*][*])[S-2][Fe+3]([*][*])([*][*])[S-2]1
- H2O (WATER; mnx:WATER), H2O, charge 0, SMILES [H]O[H]

The same reaction in each source database:
- BiGG MGDGD12DS_MYRS_HDDE_sn2_h (Delta-12 desaturase (14:0/16:2(9Z,12Z))(MGDG sn-2)): 2 Oxidized ferredoxin + 2 H2O H2O + 1,2-Diacyl-3-O-galactosyl-sn-glycerol(14:0/16:2(9Z,12Z)) = 2 Reduced ferredoxin + 2 H+ + O2 O2 + 1,2-Diacyl-3-O-galactosyl-sn-glycerol(14:0/16:1(9Z))
